GAB3 (GRB2-associated binding protein 3)
Signalling relations curated in SPIKE. Organism: Homo sapiens.

Interacts with: FYN (IP) [PMID 16713569]